3-Hydroxy-2-methylpyridine-4,5-dicarboxylate (cpd02805) in ModelSEED biochemistry

formula C8H5NO5, charge -2, mass 195.0; SMILES Cc1[nH+]cc(C(=O)[O-])c(C(=O)[O-])c1[O-]; InChIKey LVJJEIJOKPHQOU-UHFFFAOYSA-L

Synonyms: 5-hydroxy-6-methylpyridine-3,4-dicarboxylate; 6-methyl-5-oxidopyridinium-3,4-dicarboxylate

KEGG C04604; MetaCyc CPD-234; ChEBI 77620

Formed in:
- 5-Formyl-3-hydroxy-2-methylpyridine-4-carboxylate => 3-Hydroxy-2-methylpyridine-4,5-dicarboxylate (rxn03118)
- H2O + 5-formyl-3-hydroxy-2-methylpyidine-4-carboxylate => 3 H+ + 3-Hydroxy-2-methylpyridine-4,5-dicarboxylate (rxn25129)
- H2O + NAD + 5-formyl-3-hydroxy-2-methylpyidine-4-carboxylate => NADH + 2 H+ + 3-Hydroxy-2-methylpyridine-4,5-dicarboxylate (rxn45069, EC 1.2.1.100)
- H2O + NAD + 5-Formyl-3-hydroxy-2-methylpyridine-4-carboxylate => NADH + 2 H+ + 3-Hydroxy-2-methylpyridine-4,5-dicarboxylate (rxn49294)
Consumed in:
- H+ + 3-Hydroxy-2-methylpyridine-4,5-dicarboxylate => CO2 + 3-Hydroxy-2-methylpyridine-5-carboxylate (rxn02477, EC 4.1.1.51)